Iopanoic Acid
Acanthurus triostegus, Comparative Toxicogenomics Database, MeSH D007480

Effects on cell and tissue processes:
- [Triiodothyronine co-treated with Iopanoic Acid] results in increased larval feeding behavior (PMID 29083300)
